Uncovering Genes with Divergent mRNA-Protein Dynamics in Streptomyces coelicolor
Uncovering Genes with Divergent mRNA-Protein Dynamics in Streptomyces coelicolor . Karthik P. Jayapal, et al. PLoS One. 2008;3(5):e2097. PMC2367054, F5

Proteome data (red lines) and transcriptome data (blue lines) are plotted in the same graph. The horizontal axis of each plot represents time ranging from 7 h to 38 h. The fold-change ratios of genes in the vertical axis span a value of 6 in log2 scale, except for actinorhodin, undecylprodigiosin, type I polyketide biosynthesis and phosphate starvation response genes where the vertical axis spans a value of 8 in log2 scale. Each plot begins with log ratio = 0 at 7 h. Single peptide protein identifications are indicated with an asterisk (⋆), and their MS/MS spectra are provided . Pathways and corresponding enzymes were identified from KEGG database . Only major reactions in each pathway are shown. Gene names and SCO numbers are provided in and .

Possible Homo sapiens genes, matched automatically to the figure's text: COX8A, COX10, ABCD1, COX4I1, CIT, ADK, COX7B, COX6B1, TYR, UPP1, WDTC1, PDHX, COX11, DBF4, COX7A2, COX17, COX6B2, COX5B, POLA1, COX7A1, COX6A2, TYRP1, THRB, ADCY4, ADCY10, PURA, GLUD1, COX15, COX7B2, COX8C, TAL2, THRA, COX6A1, VCAN, ADCY7, ADCY9, KLK4, DYRK3, ATP6V0C, CXCL9, PTK2B, RASA1, COX4I2, COX5A, FANCB, ADCY8, MET, PURB, ATIC, MAL, ADCY6, CMPK2, PRKG1, SDHD, GYPE, AKR1B10, HPRT1, INHA, ADCY5, ADCY3, PGLS, PAEP, HSPE1, ADCY2, ADCY1
